Curated chemical-gene interactions, Comparative Toxicogenomics Database
Organism: Rana temporaria

Effects on cell and tissue processes:
- the compound inhibits the reaction [Chlorides results in increased potassium ion export across plasma membrane], in Erythrocytes, Cells, Cultured (PMID 19936761)
- the compound inhibits the reaction [Sodium Chloride deficiency promotes the reaction [Chlorides results in increased potassium ion export across plasma membrane]], in Erythrocytes, Cells, Cultured (PMID 19936761)
- the compound inhibits the reaction [Chlorides results in increased potassium ion import across plasma membrane], in Erythrocytes, Cells, Cultured (PMID 19936761)
- the compound inhibits the reaction [[Sodium Chloride deficiency co-treated with Ouabain] promotes the reaction [Chlorides results in increased potassium ion import across plasma membrane]], in Erythrocytes, Cells, Cultured (PMID 19936761)

Compound: chelerythrine (MeSH C016299)
